(R)-2-hydroxyglutarate:NAD+ 2-oxidireductase
KEGG reaction R11337

## Equation
(R)-2-Hydroxyglutarate + NAD+ <=> 2-Oxoglutarate + NADH + H+

## Compounds
- NAD+ (C00003, C21H28N7O14P2)
- NADH (C00004, C21H29N7O14P2)
- 2-Oxoglutarate (C00026, C5H6O5)
- H+ (C00080, H)
- (R)-2-Hydroxyglutarate (C01087, C5H8O5)

## Substrate-product pairs
- 2-Oxoglutarate / (R)-2-Hydroxyglutarate (RC00031)

## Enzymes
- 2-oxoglutarate reductase (EC 1.1.1.399)

## Cross-references
- RHEA: 49615
